mir200b (ZFIN:ZDB-MIRNAG-080506-5)
Organism: Danio rerio
Type: Gene Ontology causal activity model

Annotated activities:
- mir200b acts causally upstream of or within receptor clustering [PMID 19332888]
- mir200b acts causally upstream of or within response to salt stress [PMID 19332888]
- mir200b acts causally upstream of or within nose development [PMID 18184563]
- mir200b acts causally upstream of or within negative regulation of angiogenesis [PMID 23223443]
- mir200b acts causally upstream of or within taste bud formation [PMID 21791527]
- mir200b acts causally upstream of or within flagellated sperm motility [PMID 29579206]
- mir200b acts causally upstream of or within sodium ion homeostasis [PMID 19332888]
- mir200b acts causally upstream of or within miRNA-mediated post-transcriptional gene silencing [PMID 19332888]
- mir200b acts causally upstream of or within negative regulation of gene expression [PMID 23223443]
- mir200b acts causally upstream of or within protein targeting to membrane [PMID 19332888]